Organism: Salmonella typhi

Sub-pathway: isopentenyl diphosphate from 1-deoxy-D-xylulose 5-phosphate
Step 1 of 6: 1-deoxy-D-xylulose 5-phosphate reductoisomerase, gene dxr (STY0243), UniProt Q8Z9A6, EC 1.1.1.267
  1-deoxy-D-xylulose 5-phosphate + NADPH + H(+) => 2-C-methyl-D-erythritol 4-phosphate + NADP(+) [RHEA:13717]
  Cofactors: Mg(2+), Mn(2+)
  Evidence for the pathway: by sequence model
Step 2 of 6: 2-C-methyl-D-erythritol 4-phosphate cytidylyltransferase, gene ispD (STY3055), UniProt Q8Z471, EC 2.7.7.60
  2-C-methyl-D-erythritol 4-phosphate + CTP + H(+) = 4-CDP-2-C-methyl-D-erythritol + diphosphate [RHEA:13429]
  Evidence for the pathway: by sequence model
Step 3 of 6: 4-diphosphocytidyl-2-C-methyl-D-erythritol kinase, gene ispE (STY1905), UniProt Q8Z699, EC 2.7.1.148
  4-CDP-2-C-methyl-D-erythritol + ATP = 4-CDP-2-C-methyl-D-erythritol 2-phosphate + ADP + H(+) [RHEA:18437]
  Evidence for the pathway: by sequence model
Step 4 of 6: 2-C-methyl-D-erythritol 2,4-cyclodiphosphate synthase, gene ispF (STY3054), UniProt Q8Z472, EC 4.6.1.12
  4-CDP-2-C-methyl-D-erythritol 2-phosphate = 2-C-methyl-D-erythritol 2,4-cyclic diphosphate + CMP [RHEA:23864]
  Cofactors: a divalent metal cation
  Evidence for the pathway: by sequence model
Step 5 of 6: 4-hydroxy-3-methylbut-2-en-1-yl diphosphate synthase (flavodoxin), gene ispG (STY2768), UniProt P58670, EC 1.17.7.3
  (2E)-4-hydroxy-3-methylbut-2-enyl diphosphate + oxidized [flavodoxin] + H2O + 2 H(+) = 2-C-methyl-D-erythritol 2,4-cyclic diphosphate + reduced [flavodoxin] [RHEA:43604]
  Cofactors: [4Fe-4S] cluster
  Function: Converts 2C-methyl-D-erythritol 2,4-cyclodiphosphate (ME-2,4cPP) into 1-hydroxy-2-methyl-2-(E)-butenyl 4-diphosphate.
  Evidence for the pathway: by sequence model
Step 6 of 6: 4-hydroxy-3-methylbut-2-enyl diphosphate reductase, gene ispH (STY0058), UniProt P58678, EC 1.17.7.4
  isopentenyl diphosphate + 2 oxidized [2Fe-2S]-[ferredoxin] + H2O = (2E)-4-hydroxy-3-methylbut-2-enyl diphosphate + 2 reduced [2Fe-2S]-[ferredoxin] + 2 H(+) [RHEA:24488]
  dimethylallyl diphosphate + 2 oxidized [2Fe-2S]-[ferredoxin] + H2O = (2E)-4-hydroxy-3-methylbut-2-enyl diphosphate + 2 reduced [2Fe-2S]-[ferredoxin] + 2 H(+) [RHEA:24825]
  Cofactors: [4Fe-4S] cluster
  Function: Catalyzes the conversion of 1-hydroxy-2-methyl-2-(E)-butenyl 4-diphosphate (HMBPP) into a mixture of isopentenyl diphosphate (IPP) and dimethylallyl diphosphate (DMAPP). Acts in the terminal step of the DOXP/MEP pathway for isoprenoid precursor biosynthesis.
  Evidence for the pathway: by sequence model

Pathway: isopentenyl diphosphate biosynthesis via DXP pathway (isoprenoid biosynthesis) in Salmonella typhi.
